A drug

Properties
* Formula: C21H31N5O2. HCl
* Exact mass: 421.2245
* Mol weight: 421.96

Efficacy
* Antianxiety, Minor tranquilizer, Serotonin 5-HT1A receptor agonist

Diseases
* Generalized anxiety disorder

Targets
* HTR1A
* DRD2

Pathways of the targets
* Neuroactive ligand-receptor interaction (hsa04080)
* Serotonergic synapse (hsa04726)
* Dopaminergic synapse (hsa04728)

Class
* Neuropsychiatric agent
* DG01483  5-HT1A-receptor agonist

Name of this drug: Buspirone hydrochloride (USP)
KEGG drug D00702
Also called: Buspar (TN)

Products
* BUCAPSOL (PANGEA PHARMACEUTICALS), BUSPIRONE HCL (Advagen Pharma), BUSPIRONE HCL (Bryant Ranch Prepack), BUSPIRONE HCL (Direct Rx), BUSPIRONE HCL (Direct_Rx), BUSPIRONE HCL (Direct_Rx), BUSPIRONE HCL (Direct_Rx), BUSPIRONE HCL (Direct_Rx), BUSPIRONE HCL (Northwind Health Company), BUSPIRONE HYDROCHLORIDE (A-S Medication Solutions), BUSPIRONE HYDROCHLORIDE (A-S Medication Solutions), BUSPIRONE HYDROCHLORIDE (A-S Medication Solutions), BUSPIRONE HYDROCHLORIDE (A-S Medication Solutions), BUSPIRONE HYDROCHLORIDE (A-S Medication Solutions), BUSPIRONE HYDROCHLORIDE (A-S Medication Solutions), BUSPIRONE HYDROCHLORIDE (A-S Medication Solutions), BUSPIRONE HYDROCHLORIDE (A-S Medication Solutions), BUSPIRONE HYDROCHLORIDE (A-S Medication Solutions), BUSPIRONE HYDROCHLORIDE (A-S Medication Solutions), BUSPIRONE HYDROCHLORIDE (A-S Medication Solutions), BUSPIRONE HYDROCHLORIDE (A-S Medication Solutions), BUSPIRONE HYDROCHLORIDE (A-S Medication Solutions), BUSPIRONE HYDROCHLORIDE (A-S Medication Solutions), BUSPIRONE HYDROCHLORIDE (A-S Medication Solutions), BUSPIRONE HYDROCHLORIDE (A-S Medication Solutions), BUSPIRONE HYDROCHLORIDE (A-S Medication Solutions), BUSPIRONE HYDROCHLORIDE (APNAR PHARMA LP), BUSPIRONE HYDROCHLORIDE (Accord Healthcare), BUSPIRONE HYDROCHLORIDE (Advanced Rx Pharmacy of Tennessee), BUSPIRONE HYDROCHLORIDE (Advanced Rx Pharmacy of Tennessee), BUSPIRONE HYDROCHLORIDE (Advanced Rx Pharmacy of Tennessee), BUSPIRONE HYDROCHLORIDE (Advanced Rx of Tennessee), BUSPIRONE HYDROCHLORIDE (AiPing Pharmaceutical), BUSPIRONE HYDROCHLORIDE (American Health Packaging), BUSPIRONE HYDROCHLORIDE (Aphena Pharma Solutions - Tennessee), BUSPIRONE HYDROCHLORIDE (Aphena Pharma Solutions - Tennessee), BUSPIRONE HYDROCHLORIDE (Aphena Pharma Solutions - Tennessee), BUSPIRONE HYDROCHLORIDE (Aphena Pharma Solutions - Tennessee), BUSPIRONE HYDROCHLORIDE (Aphena Pharma Solutions - Tennessee), BUSPIRONE HYDROCHLORIDE (Aphena Pharma Solutions - Tennessee), BUSPIRONE HYDROCHLORIDE (Aphena Pharma Solutions - Tennessee), BUSPIRONE HYDROCHLORIDE (Aphena Pharma Solutions - Tennessee), BUSPIRONE HYDROCHLORIDE (Aphena Pharma Solutions - Tennessee), BUSPIRONE HYDROCHLORIDE (Aphena Pharma Solutions - Tennessee), BUSPIRONE HYDROCHLORIDE (Aphena Pharma Solutions - Tennessee), BUSPIRONE HYDROCHLORIDE (Aphena Pharma Solutions - Tennessee), BUSPIRONE HYDROCHLORIDE (Aphena Pharma Solutions - Tennessee), BUSPIRONE HYDROCHLORIDE (Aphena Pharma Solutions - Tennessee), BUSPIRONE HYDROCHLORIDE (Aphena Pharma Solutions - Tennessee), BUSPIRONE HYDROCHLORIDE (Aphena Pharma Solutions - Tennessee), BUSPIRONE HYDROCHLORIDE (Aphena Pharma Solutions - Tennessee), BUSPIRONE HYDROCHLORIDE (Aphena Pharma Solutions - Tennessee), BUSPIRONE HYDROCHLORIDE (Aphena Pharma Solutions - Tennessee), BUSPIRONE HYDROCHLORIDE (Aphena Pharma Solutions - Tennessee), BUSPIRONE HYDROCHLORIDE (Asclemed USA), BUSPIRONE HYDROCHLORIDE (Aurobindo Pharma Limited), BUSPIRONE HYDROCHLORIDE (AvPAK), BUSPIRONE HYDROCHLORIDE (Boswell Pharmacy Services LLC d/b/a BPS Wholesale), BUSPIRONE HYDROCHLORIDE (Boswell Pharmacy Services d/b/a BPS Wholesale), BUSPIRONE HYDROCHLORIDE (Bryant Ranch Prepack), BUSPIRONE HYDROCHLORIDE (Bryant Ranch Prepack), BUSPIRONE HYDROCHLORIDE (Bryant Ranch Prepack), BUSPIRONE HYDROCHLORIDE (Bryant Ranch Prepack), BUSPIRONE HYDROCHLORIDE (Bryant Ranch Prepack), BUSPIRONE HYDROCHLORIDE (Bryant Ranch Prepack), BUSPIRONE HYDROCHLORIDE (Bryant Ranch Prepack), BUSPIRONE HYDROCHLORIDE (Bryant Ranch Prepack), BUSPIRONE HYDROCHLORIDE (Bryant Ranch Prepack), BUSPIRONE HYDROCHLORIDE (Bryant Ranch Prepack), BUSPIRONE HYDROCHLORIDE (Bryant Ranch Prepack), BUSPIRONE HYDROCHLORIDE (Bryant Ranch Prepack), BUSPIRONE HYDROCHLORIDE (Bryant Ranch Prepack), BUSPIRONE HYDROCHLORIDE (Bryant Ranch Prepack), BUSPIRONE HYDROCHLORIDE (Bryant Ranch Prepack), BUSPIRONE HYDROCHLORIDE (Bryant Ranch Prepack), BUSPIRONE HYDROCHLORIDE (Bryant Ranch Prepack), BUSPIRONE HYDROCHLORIDE (Bryant Ranch Prepack), BUSPIRONE HYDROCHLORIDE (Bryant Ranch Prepack), BUSPIRONE HYDROCHLORIDE (Bryant Ranch Prepack), BUSPIRONE HYDROCHLORIDE (Bryant Ranch Prepack), BUSPIRONE HYDROCHLORIDE (Bryant Ranch Prepack), BUSPIRONE HYDROCHLORIDE (Bryant Ranch Prepack), BUSPIRONE HYDROCHLORIDE (Bryant Ranch Prepack), BUSPIRONE HYDROCHLORIDE (Bryant Ranch Prepack), BUSPIRONE HYDROCHLORIDE (Bryant Ranch Prepack), BUSPIRONE HYDROCHLORIDE (Bryant Ranch Prepack), BUSPIRONE HYDROCHLORIDE (Bryant Ranch Prepack), BUSPIRONE HYDROCHLORIDE (Bryant Ranch Prepack), BUSPIRONE HYDROCHLORIDE (Bryant Ranch Prepack), BUSPIRONE HYDROCHLORIDE (Bryant Ranch Prepack), BUSPIRONE HYDROCHLORIDE (Bryant Ranch Prepack), BUSPIRONE HYDROCHLORIDE (Bryant Ranch Prepack), BUSPIRONE HYDROCHLORIDE (Bryant Ranch Prepack), BUSPIRONE HYDROCHLORIDE (Bryant Ranch Prepack), BUSPIRONE HYDROCHLORIDE (Bryant Ranch Prepack), BUSPIRONE HYDROCHLORIDE (Cardinal Health 107), BUSPIRONE HYDROCHLORIDE (Cardinal Health 107), BUSPIRONE HYDROCHLORIDE (Cardinal Health 107), BUSPIRONE HYDROCHLORIDE (Coupler LLC), BUSPIRONE HYDROCHLORIDE (Coupler LLC), BUSPIRONE HYDROCHLORIDE (DIRECT RX), BUSPIRONE HYDROCHLORIDE (Direct_Rx), BUSPIRONE HYDROCHLORIDE (EPIC PHARMA), BUSPIRONE HYDROCHLORIDE (EPIC PHARMA), BUSPIRONE HYDROCHLORIDE (Epic Pharma), BUSPIRONE HYDROCHLORIDE (Golden State Medical Supply), BUSPIRONE HYDROCHLORIDE (Heritage Pharmaceuticals Inc. d/b/a Avet Pharmaceuticals), BUSPIRONE HYDROCHLORIDE (IPG Pharmaceuticals), BUSPIRONE HYDROCHLORIDE (Major Pharmaceuticals), BUSPIRONE HYDROCHLORIDE (Major Pharmaceuticals), BUSPIRONE HYDROCHLORIDE (Mylan Institutional), BUSPIRONE HYDROCHLORIDE (Mylan Pharmaceuticals), BUSPIRONE HYDROCHLORIDE (NCS HealthCare of KY), BUSPIRONE HYDROCHLORIDE (NCS HealthCare of KY), BUSPIRONE HYDROCHLORIDE (NCS HealthCare of KY), BUSPIRONE HYDROCHLORIDE (Nivagen Pharmaceuticals), BUSPIRONE HYDROCHLORIDE (Northwind Health Company), BUSPIRONE HYDROCHLORIDE (Northwind Health Company), BUSPIRONE HYDROCHLORIDE (Northwind Health Company), BUSPIRONE HYDROCHLORIDE (Northwind Health Company), BUSPIRONE HYDROCHLORIDE (NuCare Pharmaceuticals), BUSPIRONE HYDROCHLORIDE (NuCare Pharmaceuticals), BUSPIRONE HYDROCHLORIDE (NuCare Pharmaceuticals), BUSPIRONE HYDROCHLORIDE (NuCare Pharmaceuticals), BUSPIRONE HYDROCHLORIDE (NuCare Pharmaceuticals), BUSPIRONE HYDROCHLORIDE (NuCare Pharmaceuticals), BUSPIRONE HYDROCHLORIDE (Oxford Pharmaceuticals), BUSPIRONE HYDROCHLORIDE (PD-Rx Pharmaceuticals), BUSPIRONE HYDROCHLORIDE (PD-Rx Pharmaceuticals), BUSPIRONE HYDROCHLORIDE (PD-Rx Pharmaceuticals), BUSPIRONE HYDROCHLORIDE (PD-Rx Pharmaceuticals), BUSPIRONE HYDROCHLORIDE (Preferred Pharmaceuticals), BUSPIRONE HYDROCHLORIDE (Preferred Pharmaceuticals), BUSPIRONE HYDROCHLORIDE (Preferred Pharmaceuticals), BUSPIRONE HYDROCHLORIDE (Preferred Pharmaceuticals), BUSPIRONE HYDROCHLORIDE (Proficient Rx LP), BUSPIRONE HYDROCHLORIDE (Proficient Rx LP), BUSPIRONE HYDROCHLORIDE (Proficient Rx LP), BUSPIRONE HYDROCHLORIDE (Proficient Rx LP), BUSPIRONE HYDROCHLORIDE (Proficient Rx LP), BUSPIRONE HYDROCHLORIDE (Proficient Rx LP), BUSPIRONE HYDROCHLORIDE (Proficient Rx LP), BUSPIRONE HYDROCHLORIDE (Proficient Rx LP), BUSPIRONE HYDROCHLORIDE (Proficient Rx LP), BUSPIRONE HYDROCHLORIDE (REMEDYREPACK), BUSPIRONE HYDROCHLORIDE (REMEDYREPACK), BUSPIRONE HYDROCHLORIDE (REMEDYREPACK), BUSPIRONE HYDROCHLORIDE (REMEDYREPACK), BUSPIRONE HYDROCHLORIDE (REMEDYREPACK), BUSPIRONE HYDROCHLORIDE (REMEDYREPACK), BUSPIRONE HYDROCHLORIDE (REMEDYREPACK), BUSPIRONE HYDROCHLORIDE (REMEDYREPACK), BUSPIRONE HYDROCHLORIDE (REMEDYREPACK), BUSPIRONE HYDROCHLORIDE (REMEDYREPACK), BUSPIRONE HYDROCHLORIDE (REMEDYREPACK), BUSPIRONE HYDROCHLORIDE (REMEDYREPACK), BUSPIRONE HYDROCHLORIDE (REMEDYREPACK), BUSPIRONE HYDROCHLORIDE (Radha Pharmaceuticals), BUSPIRONE HYDROCHLORIDE (Rising Pharma Holdings), BUSPIRONE HYDROCHLORIDE (Safecor Health), BUSPIRONE HYDROCHLORIDE (Strides Pharma Science Limited), BUSPIRONE HYDROCHLORIDE (Strides Pharma), BUSPIRONE HYDROCHLORIDE (Teva Pharmaceuticals USA), BUSPIRONE HYDROCHLORIDE (Unichem Pharmaceuticals (USA)), BUSPIRONE HYDROCHLORIDE (Zydus Lifesciences Limited), BUSPIRONE HYDROCHLORIDE (Zydus Pharmaceuticals USA)

Classification
* Anatomical Therapeutic Chemical (ATC) classification > N NERVOUS SYSTEM > N05 PSYCHOLEPTICS > N05B ANXIOLYTICS > N05BE Azaspirodecanedione derivatives > N05BE01 Buspirone
* USP drug classification > Anxiolytics > Anxiolytics, Other > Buspirone
* Drug groups > Neuropsychiatric agent > DG01483  5-HT1A-receptor agonist > DG00913  Buspirone
* Target-based classification of drugs > G Protein-coupled receptors > Rhodopsin family > Dopamine > DRD2
* Target-based classification of drugs > G Protein-coupled receptors > Rhodopsin family > Serotonin > HTR1A

Comment
* Buspirone derivative
* ATC code: N05BE01
* Chemical structure group: DG00913
* Product (DG00913): D00702<US>

Cross-references
* CAS: 33386-08-2
* PubChem: 7847767
* ChEBI: 3224
* LigandBox: D00702
* J-GLOBAL: J240.216E
